# Biosynthesis of secondary metabolites (part 14 of 29)
KEGG reference pathway map01110

Further reactions:
Links p-Coumaroyl-CoA + Spermidine and CoA + N1,N5,N10-Tricoumaroyl spermidine. Reaction R08983: 3 p-Coumaroyl-CoA + Spermidine <=> N1,N5,N10-Tricoumaroyl spermidine + 3 CoA.
Reaction R08984: N1,N5,N10-Tricoumaroyl spermidine <=> N1,N5,N10-Tricaffeoyl spermidine [EC 1.14.13.-]. Catalysed by cytochrome P450 family 98 subfamily A8 (CYP98A8, K15506); cytochrome P450 family 98 subfamily A9 (CYP98A9, K23662).
Reaction R08985: N1,N5,N10-Tricaffeoyl spermidine <=> N1,N5,N10-Triferuloyl spermidine [EC 2.1.1.-].
Reaction R08986: N1,N5,N10-Triferuloyl spermidine <=> N1,N5,N10-Tri(hydroxyferuloyl) spermidine [EC 1.14.13.-]. Catalysed by cytochrome P450 family 98 subfamily A8 (CYP98A8, K15506).
N1,N5,N10-Tri(hydroxyferuloyl) spermidine <=> N1,N5-Di(hydroxyferuloyl)-N10-sinapoyl spermidine. Reaction R08987: N1,N5,N10-Tri(hydroxyferuloyl) spermidine + S-Adenosyl-L-methionine <=> N1,N5-Di(hydroxyferuloyl)-N10-sinapoyl spermidine + S-Adenosyl-L-homocysteine [EC 2.1.1.-]. Catalysed by putative caffeoyl-CoA 3-O-methyltransferase (ATTSM1, K13067).
p-Coumaroyl-CoA <=> Bisdemethoxycurcumin. Reaction R10233: 2 p-Coumaroyl-CoA + Malonyl-CoA + H2O <=> 3 CoA + Bisdemethoxycurcumin + 2 CO2 [EC 2.3.1.211]. Catalysed by bisdemethoxycurcumin synthase (CUS, K17212).
p-Coumaroyl-CoA <=> 2,4-Dihydroxycinnamoyl-CoA. Reaction R12306: p-Coumaroyl-CoA + 2-Oxoglutarate + Oxygen <=> 2,4-Dihydroxycinnamoyl-CoA + Succinate + CO2 [EC 1.14.11.62]. Catalysed by feruloyl-CoA 6-hydroxylase / trans-4-coumaroyl-CoA 2-hydroxylase (DIOX4, IB2, K23378).
Acetaldehyde <=> Acetate. Reaction R00711: Acetaldehyde + NADP+ + H2O <=> Acetate + NADPH + H+ [EC 1.2.1.4, 1.2.1.5, 1.2.1.-]. Catalysed by aldehyde dehydrogenase (NAD(P)+) (ALDH3, K00129); aldehyde dehydrogenase (aldB, K00138).
Links 2-Methylpropanoyl-CoA + Malonyl-CoA and 8-Methyl-6-nonenoic acid. Reaction R09090: 2-Methylpropanoyl-CoA + 3 Malonyl-CoA <=> 8-Methyl-6-nonenoic acid.
Very-long-chain acyl-CoA + Malonyl-CoA <=> Very-long-chain 3-oxoacyl-CoA. Reaction R10825: Very-long-chain acyl-CoA + Malonyl-CoA <=> Very-long-chain 3-oxoacyl-CoA + CO2 + CoA [EC 2.3.1.199]. Catalysed by elongation of very long chain fatty acids protein 6 (ELOVL6, K10203); elongation of very long chain fatty acids protein 2 (ELOVL2, K10205); elongation of very long chain fatty acids protein 5 (ELOVL5, K10244); fatty acid elongase 2 (ELO2, K10245); fatty acid elongase 3 (ELO3, K10246); elongation of very long chain fatty acids protein 1 (ELOVL1, K10247); elongation of very long chain fatty acids protein 3 (ELOVL3, K10248); elongation of very long chain fatty acids protein 4 (ELOVL4, K10249); elongation of very long chain fatty acids protein 7 (ELOVL7, K10250); 3-ketoacyl-CoA synthase (KCS, K15397).
Malonyl-CoA <=> 3-Hydroxyhexadeca-4,6,8,10,12,14-hexaenoyl-[acp]. Reaction R11435: 8 Malonyl-CoA + 7 NADPH + 7 H+ + Acyl-carrier protein <=> 3-Hydroxyhexadeca-4,6,8,10,12,14-hexaenoyl-[acp] + 8 CoA + 8 CO2 + 6 H2O + 7 NADP+. Catalysed by enediyne polyketide synthase (sgcE, mdpE, K15314).
3-Hydroxyhexadeca-4,6,8,10,12,14-hexaenoyl-[acp] <=> 1,3,5,7,9,11,13-Pentadecaheptaene. Reaction R11436: 3-Hydroxyhexadeca-4,6,8,10,12,14-hexaenoyl-[acp] <=> 1,3,5,7,9,11,13-Pentadecaheptaene + CO2 + Acyl-carrier protein. Catalysed by enediyne core biosynthesis thioesterase (sgcE10, mdpE10, K15315).
Malonyl-CoA <=> Dodecanoyl-[acyl-carrier protein]. Reaction R11671: Malonyl-CoA + Acetyl-CoA <=> Dodecanoyl-[acyl-carrier protein]. Catalysed by 3-oxoacyl-[acyl-carrier protein] reductase (fabG, OAR1, K00059); enoyl-[acyl-carrier protein] reductase I (fabI, K00208); [acyl-carrier-protein] S-malonyltransferase (fabD, MCAT, K00645); dodecanoy-ACP synthase (redP, K21788); dodecanoy-ACP synthase (redR, K21789); acyl carrier protein (redQ, K21790).
Malonyl-CoA <=> 3-Oxoglutarate. Reaction R13516: 2 Malonyl-CoA + H2O <=> 3-Oxoglutarate + 2 CoA + CO2 [EC 2.3.1.333]. Catalysed by 3-oxoglutarate synthase (K28318).
4-Hydroxybenzoyl-CoA <=> 4-Hydroxybenzoate. Reaction R01301: 4-Hydroxybenzoyl-CoA + H2O <=> 4-Hydroxybenzoate + CoA [EC 3.1.2.23]. Catalysed by 4-hydroxybenzoyl-CoA thioesterase (K01075).
4-Hydroxybenzoate + all-trans-Nonaprenyl diphosphate <=> 3-Nonaprenyl-4-hydroxybenzoate. Reaction R07273: all-trans-Nonaprenyl diphosphate + 4-Hydroxybenzoate <=> Diphosphate + 3-Nonaprenyl-4-hydroxybenzoate [EC 2.5.1.39]. Catalysed by 4-hydroxybenzoate polyprenyltransferase (COQ2, K06125).
Geranyl diphosphate + 4-Hydroxybenzoate <=> Geranyl-hydroxybenzoate. Reaction R09040: 4-Hydroxybenzoate + Geranyl diphosphate <=> Geranyl-hydroxybenzoate + Diphosphate [EC 2.5.1.93]. Catalysed by 4-hydroxybenzoate geranyltransferase (LEPGT, K13565).
Reaction R09041: Geranyl-hydroxybenzoate <=> Geranylhydroquinone.
Geranylhydroquinone <=> 3''-Hydroxy-geranylhydroquinone. Reaction R09042: Geranylhydroquinone + [Reduced NADPH---hemoprotein reductase] + Oxygen <=> 3''-Hydroxy-geranylhydroquinone + [Oxidized NADPH---hemoprotein reductase] + H2O [EC 1.14.14.174, 1.14.13.116]. Catalysed by geranylhydroquinone 3''-hydroxylase (CYP76B74, K24441).
Reaction R09043: 3''-Hydroxy-geranylhydroquinone <=> Deoxyshikonin.
Reaction R09044: Deoxyshikonin <=> Shikonin.
Octaketide bicyclic intermediate <=> (R)-Chiral alcohol. Reaction R09309: Octaketide bicyclic intermediate + NADPH + H+ <=> (R)-Chiral alcohol + NADP+ [EC 1.1.1.-]. Catalysed by ketoreductase RED2 (gra6, RED2, K14633).
Reaction R09310: (R)-Chiral alcohol <=> (R)-Hemiketal. Catalysed by ketoreductase RED2 (gra6, RED2, K14633).
Reaction R09196: Nonaketamide tricyclic intermediate <=> Pretetramid.
Reaction R09340: 7,9,12-Decaketide intermediate 3 <=> UWM6. Catalysed by cyclase (jadI, K15926).
Reaction R09341: UWM6 <=> Rabelomycin. Catalysed by bifunctional hydroxylase/dehydrase (jadH, K15928).
Reaction R09346: Rabelomycin <=> 11-Deoxylandomycinone. Catalysed by bifunctional oxygenase/reductase (lndM2, K15930).
Reaction R09347: 11-Deoxylandomycinone <=> Landomycin H. Catalysed by D-olivosyltransferase (lndGT2, lanGT2, K15931).
Reaction R09357: Landomycin H <=> 8-D-Olivosyl-landomycin. Catalysed by reductase LndZ4/LanZ4 (lndZ4, lanZ4, K15932); oxygenase LndZ5/LanZ5 (lndZ5, lanZ5, K15933).
Reaction R09348: 8-D-Olivosyl-landomycin <=> Landomycin D. Catalysed by D-olivosyltransferase (lndGT1, lanGT1, K15934).
Reaction R09349: Landomycin D <=> Landomycin E. Catalysed by L-rhodinosyltransferase (lndGT4, lanGT4, K15935).
UWM6 <=> 2,3-Dehydro-UWM6. Reaction R09342: UWM6 <=> 2,3-Dehydro-UWM6 + H2O. Catalysed by oxygenase (jadF, K15927).
UWM6 <=> C1'-C9-Glycosylated UWM6. Reaction R09345: UWM6 + dTDP-D-olivose <=> C1'-C9-Glycosylated UWM6 + dTDP [EC 2.4.1.-]. Catalysed by glycosyltransferase (urdGT2, K15936).
Links 9,14-Decaketide intermediate 1 and Acyl-carrier protein + Tetracenomycin F2. Reaction R09355: 9,14-Decaketide intermediate 1 <=> Tetracenomycin F2 + Acyl-carrier protein.
Reaction R10480: Versicolorin B <=> Dihydrodemethylsterigmatocystin. Catalysed by sterigmatocystin biosynthesis cytochrome P450 monooxygenase (AFLN, STCS, K24438); NADPH-dependent reductase (AFLM, K24856); oxidoreductase AflX (AFLX, K24857); oxidoreductase AflY (AFLY, K24858).
Dihydrodemethylsterigmatocystin <=> Dihydrosterigmatocystin. Reaction R10403: S-Adenosyl-L-methionine + Dihydrodemethylsterigmatocystin <=> S-Adenosyl-L-homocysteine + Dihydrosterigmatocystin [EC 2.1.1.109]. Catalysed by demethylsterigmatocystin 6-O-methyltransferase (OMTB, dmtA, K17649).
Dihydrosterigmatocystin <=> Dihydro-O-methylsterigmatocystin. Reaction R10307: S-Adenosyl-L-methionine + Dihydrosterigmatocystin <=> S-Adenosyl-L-homocysteine + Dihydro-O-methylsterigmatocystin [EC 2.1.1.110]. Catalysed by sterigmatocystin 8-O-methyltransferase (OMTA, K17650).
Dihydro-O-methylsterigmatocystin <=> Aflatoxin B2. Reaction R10320: Dihydro-O-methylsterigmatocystin + 2 [Reduced NADPH---hemoprotein reductase] + 2 Oxygen <=> Aflatoxin B2 + 2 [Oxidized NADPH---hemoprotein reductase] + H2O + Methanol + CO2 [EC 1.14.14.117, 1.14.13.175]. Catalysed by aflatoxin B synthase (ORDA, CYP64A, K17651).
Reaction R10482: Dihydro-O-methylsterigmatocystin <=> Aflatoxin G2.
Reaction R10483: O-Methylsterigmatocystin <=> Aflatoxin G1.
Reaction R05853: Stemmadenine <=> Tabersonine.
Reaction R05869: Tabersonine <=> Minovincinine.
Minovincinine <=> Echitovenine. Reaction R05870: Minovincinine + Acetyl-CoA <=> Echitovenine + CoA. Catalysed by minovincinine 19-hydroxy-O-acetyltransferase (MAT, K12699).
Tabersonine <=> (3R)-3-Hydroxy-1,2-didehydro-2,3-dihydrotabersonine. Reaction R11811: Tabersonine + [Reduced NADPH---hemoprotein reductase] + Oxygen <=> (3R)-3-Hydroxy-1,2-didehydro-2,3-dihydrotabersonine + [Oxidized NADPH---hemoprotein reductase] + H2O [EC 1.14.14.50]. Catalysed by tabersonine 3-oxygenase (CYP71D1, K22365).
(3R)-3-Hydroxy-1,2-didehydro-2,3-dihydrotabersonine <=> (3R)-3-Hydroxy-2,3-dihydrotabersonine. Reaction R11802: (3R)-3-Hydroxy-2,3-dihydrotabersonine + Acceptor <=> (3R)-3-Hydroxy-1,2-didehydro-2,3-dihydrotabersonine + Reduced acceptor [EC 1.1.99.41]. Catalysed by 3-hydroxy-1,2-didehydro-2,3-dihydrotabersonine reductase (T3R, K22323).
Reaction R05854: Stemmadenine <=> Catharanthine.
Reaction R05860: Vinblastine <=> Vincristine.
(9Z,12Z,15Z)-Octadecatrienoic acid <=> Stearidonic acid. Reaction R07861: (9Z,12Z,15Z)-Octadecatrienoic acid + Reduced acceptor + Oxygen <=> Stearidonic acid + Acceptor + 2 H2O [EC 1.14.19.-]. Catalysed by acyl-CoA 6-desaturase (Delta-6 desaturase) (FADS2, K10226).
(9Z,12Z,15Z)-Octadecatrienoic acid <=> 9(S)-HPOT. Reaction R07864: (9Z,12Z,15Z)-Octadecatrienoic acid + Oxygen <=> 9(S)-HPOT [EC 1.13.11.12]. Catalysed by lipoxygenase (LOX2S, K00454).
9(S)-HPOT <=> 9,10-EOT. Reaction R07865: 9(S)-HPOT <=> 9,10-EOT + H2O [EC 4.2.1.92]. Catalysed by hydroperoxide dehydratase (AOS, CYP74A, K01723).
Reaction R07866: 9,10-EOT <=> 10-OPDA. Non-enzymatic.
Links 9(S)-HPOT and Colnelenic acid. Reaction R07867: 9(S)-HPOT <=> Colnelenic acid + H2O [EC 4.2.1.121]. Enzyme: colneleate synthase.
9(S)-HPOT <=> 3,6-Nonadienal + 9-Oxononanoic acid. Reaction R07868: 9(S)-HPOT <=> 9-Oxononanoic acid + 3,6-Nonadienal. Catalysed by hydroperoxide lyase (HPL, CYP74B24, K10528).
(9Z,12Z,15Z)-Octadecatrienoic acid <=> 2(R)-HPOT. Reaction R12775: (9Z,12Z,15Z)-Octadecatrienoic acid + Oxygen <=> 2(R)-HPOT [EC 1.13.11.92]. Catalysed by fatty acid alpha-dioxygenase (DOX, K10529).
13(S)-HPOT <=> 3-Hexenal + 12-Oxo-9(Z)-dodecenoic acid. Reaction R07870: 13(S)-HPOT <=> 12-Oxo-9(Z)-dodecenoic acid + 3-Hexenal. Catalysed by hydroperoxide lyase (HPL, CYP74B24, K10528).
Reaction R07872: 12-Oxo-9(Z)-dodecenoic acid <=> Traumatin [EC 5.3.3.-].
3-Hexenal <=> 3-Hexenol. Reaction R10783: 3-Hexenal + NADH + H+ <=> 3-Hexenol + NAD+ [EC 1.1.1.1]. Catalysed by alcohol dehydrogenase class-P (ADH1, K18857).
3-Hexenol <=> (3Z)-Hex-3-en-1-yl acetate. Reaction R09631: Acetyl-CoA + 3-Hexenol <=> (3Z)-Hex-3-en-1-yl acetate + CoA [EC 2.3.1.195]. Catalysed by (Z)-3-hexen-1-ol acetyltransferase (CHAT, K18858).
L-Phenylalanine <=> Phenylpyruvate. Reaction R00688: L-Phenylalanine + H2O + NAD+ <=> Phenylpyruvate + Ammonia + NADH + H+ [EC 1.4.1.20]. Catalysed by phenylalanine dehydrogenase (pdh, K00270).
L-Phenylalanine <=> Phenylpyruvate. Reaction R00692: L-Phenylalanine + Pyruvate <=> Phenylpyruvate + L-Alanine [EC 2.6.1.58]. Catalysed by aromatic amino acid aminotransferase II (ARO9, K05821).
Reaction R08690: L-Phenylalanine <=> L-Homophenylalanine.
L-Phenylalanine <=> (E)-Phenylacetaldoxime. Reaction R09578: L-Phenylalanine + 2 Oxygen + 2 [Reduced NADPH---hemoprotein reductase] <=> (E)-Phenylacetaldoxime + 2 [Oxidized NADPH---hemoprotein reductase] + CO2 + 3 H2O [EC 1.14.14.40]. Catalysed by phenylalanine N-monooxygenase (CYP79A2, K12153).
Reaction R10041: (E)-Phenylacetaldoxime <=> (Z)-Phenylacetaldehyde oxime [EC 1.14.14.44]. Catalysed by phenylacetaldehyde oxime monooxygenase (CYP71AN24, K00495).
(Z)-Phenylacetaldehyde oxime <=> Phenylacetonitrile. Reaction R07638: (Z)-Phenylacetaldehyde oxime <=> Phenylacetonitrile + H2O [EC 1.14.14.44, 4.8.1.4]. Catalysed by phenylacetaldehyde oxime monooxygenase (CYP71AN24, K00495); phenylacetaldoxime dehydratase (oxdB, K10566).
Phenylacetonitrile <=> Mandelonitrile. Reaction R11733: Phenylacetonitrile + [Reduced NADPH---hemoprotein reductase] + Oxygen <=> Mandelonitrile + [Oxidized NADPH---hemoprotein reductase] + H2O [EC 1.14.14.44, 1.14.14.77]. Catalysed by phenylacetaldehyde oxime monooxygenase (CYP71AN24, K00495).
Mandelonitrile <=> Hydrogen cyanide. Reaction R01767: Mandelonitrile <=> Hydrogen cyanide + Benzaldehyde [EC 4.1.2.10]. Catalysed by (R)-mandelonitrile lyase (MDL3, K08248); (R)-mandelonitrile lyase (HNL, K20802).
L-Cysteine + Hydrogen cyanide <=> 3-Cyano-L-alanine. Reaction R03524: L-Cysteine + Hydrogen cyanide <=> Hydrogen sulfide + 3-Cyano-L-alanine [EC 4.4.1.9]. Catalysed by L-3-cyanoalanine synthase/ cysteine synthase (ATCYSC1, K13034).
3-Cyano-L-alanine <=> L-Aspartate. Reaction R00486: 3-Cyano-L-alanine + 2 H2O <=> L-Aspartate + Ammonia [EC 3.5.5.4]. Catalysed by beta-cyano-L-alanine hydratase/nitrilase (NIT4, K13035).
L-Aspartate <=> Oxaloacetate. Reaction R00355: L-Aspartate + 2-Oxoglutarate <=> Oxaloacetate + L-Glutamate [EC 2.6.1.1]. Catalysed by aspartate aminotransferase, chloroplastic (ASP5, K00811); aspartate aminotransferase (aspB, K00812); aspartate aminotransferase (aspC, K00813); aspartate aminotransferase (yhdR, K11358); aspartate aminotransferase, cytoplasmic (GOT1, AAT2, K14454); aspartate aminotransferase, mitochondrial (GOT2, K14455).
Oxaloacetate <=> Phosphoenolpyruvate. Reaction R00341: ATP + Oxaloacetate <=> ADP + Phosphoenolpyruvate + CO2 [EC 4.1.1.49]. Catalysed by phosphoenolpyruvate carboxykinase (ATP) (pckA, K01610).
Reaction R01012: Phosphoenolpyruvate + Glycerone <=> Pyruvate + Glycerone phosphate [EC 2.7.1.121]. Catalysed by phosphoenolpyruvate---glycerone phosphotransferase subunit DhaK (dhaK, K05878).
Glycerone phosphate <=> sn-Glycerol 1-phosphate. Reaction R05679: sn-Glycerol 1-phosphate + NAD+ <=> Glycerone phosphate + NADH + H+ [EC 1.1.1.261]. Catalysed by glycerol-1-phosphate dehydrogenase [NAD(P)+] (araM, egsA, K00096).
sn-Glycerol 1-phosphate <=> 3-(O-Geranylgeranyl)-sn-glycerol 1-phosphate. Reaction R04158: Geranylgeranyl diphosphate + sn-Glycerol 1-phosphate <=> Diphosphate + 3-(O-Geranylgeranyl)-sn-glycerol 1-phosphate [EC 2.5.1.41]. Catalysed by phosphoglycerol geranylgeranyltransferase (K17104).
3-(O-Geranylgeranyl)-sn-glycerol 1-phosphate <=> 2,3-Bis-(O-geranylgeranyl)-sn-glycerol 1-phosphate. Reaction R04520: Geranylgeranyl diphosphate + 3-(O-Geranylgeranyl)-sn-glycerol 1-phosphate <=> Diphosphate + 2,3-Bis-(O-geranylgeranyl)-sn-glycerol 1-phosphate [EC 2.5.1.42]. Catalysed by geranylgeranylglycerol-phosphate geranylgeranyltransferase (K17105).
2,3-Bis-(O-geranylgeranyl)-sn-glycerol 1-phosphate <=> CDP-2,3-bis-(O-geranylgeranyl)-sn-glycerol. Reaction R08966: CTP + 2,3-Bis-(O-geranylgeranyl)-sn-glycerol 1-phosphate <=> Diphosphate + CDP-2,3-bis-(O-geranylgeranyl)-sn-glycerol [EC 2.7.7.67]. Catalysed by CDP-2,3-bis-(O-geranylgeranyl)-sn-glycerol synthase (carS, K19664).
CDP-2,3-bis-(O-geranylgeranyl)-sn-glycerol <=> 2,3-Bis-(O-geranylgeranyl)-sn-glycero-1-phospho-L-serine. Reaction R10255: CDP-2,3-bis-(O-geranylgeranyl)-sn-glycerol + L-Serine <=> CMP + 2,3-Bis-(O-geranylgeranyl)-sn-glycero-1-phospho-L-serine [EC 2.7.8.38]. Catalysed by archaetidylserine synthase (pssA, K19665).
2,3-Bis-(O-geranylgeranyl)-sn-glycerol 1-phosphate <=> 2,3-Bis-(O-phytanyl)-sn-glycerol 1-phosphate. Reaction R10325: 2,3-Bis-(O-phytanyl)-sn-glycerol 1-phosphate + 8 NAD+ <=> 2,3-Bis-(O-geranylgeranyl)-sn-glycerol 1-phosphate + 8 NADH + 8 H+ [EC 1.3.1.101]. Catalysed by digeranylgeranylglycerophospholipid reductase (GGR, K17830).
2,3-Bis-(O-geranylgeranyl)-sn-glycerol 1-phosphate <=> 2,3-Bis-(O-phytanyl)-sn-glycerol 1-phosphate. Reaction R10326: 2,3-Bis-(O-phytanyl)-sn-glycerol 1-phosphate + 8 NADP+ <=> 2,3-Bis-(O-geranylgeranyl)-sn-glycerol 1-phosphate + 8 NADPH + 8 H+ [EC 1.3.1.101]. Catalysed by digeranylgeranylglycerophospholipid reductase (GGR, K17830).
2,3-Bis-(O-geranylgeranyl)-sn-glycerol 1-phosphate <=> 2,3-Bis-(O-phytanyl)-sn-glycerol 1-phosphate. Reaction R10331: 2,3-Bis-(O-phytanyl)-sn-glycerol 1-phosphate + Acceptor <=> 2,3-Bis-(O-geranylgeranyl)-sn-glycerol 1-phosphate + Reduced acceptor [EC 1.3.7.11]. Catalysed by digeranylgeranylglycerophospholipid reductase (GGR, K17830).
sn-Glycerol 1-phosphate <=> Heptaprenylglyceryl phosphate. Reaction R12699: sn-Glycerol 1-phosphate + all-trans-Heptaprenyl diphosphate <=> Heptaprenylglyceryl phosphate + Diphosphate [EC 2.5.1.-]. Catalysed by heptaprenylglyceryl phosphate synthase (pcrB, K07094).
Links Heptaprenylglyceryl phosphate and Heptaprenylglycerol. Reaction R12700: Heptaprenylglyceryl phosphate + H2O <=> Heptaprenylglycerol + Orthophosphate.
Heptaprenylglycerol <=> Diacetylheptaprenylglycerol. Reaction R12701: Heptaprenylglycerol + 2 Acetyl-CoA <=> Diacetylheptaprenylglycerol + 2 CoA [EC 2.3.1.-]. Catalysed by heptaprenylglycerol acetyltransferase (yvoF, K24872).
Glycerone phosphate <=> sn-Glycerol 1-phosphate. Reaction R05680: sn-Glycerol 1-phosphate + NADP+ <=> Glycerone phosphate + NADPH + H+ [EC 1.1.1.261]. Catalysed by glycerol-1-phosphate dehydrogenase [NAD(P)+] (araM, egsA, K00096).
Pyruvate <=> Phosphoenolpyruvate. Reaction R00199: ATP + Pyruvate + H2O <=> AMP + Phosphoenolpyruvate + Orthophosphate [EC 2.7.9.2]. Catalysed by pyruvate, water dikinase (pps, ppsA, K01007).
Pyruvate <=> Phosphoenolpyruvate. Reaction R00200: ATP + Pyruvate <=> ADP + Phosphoenolpyruvate [EC 2.7.1.40]. Catalysed by pyruvate kinase (PK, pyk, K00873); pyruvate kinase isozymes R/L (PKLR, K12406).
Pyruvate <=> Acetyl-CoA. Reaction R00209: Pyruvate + CoA + NAD+ <=> Acetyl-CoA + CO2 + NADH + H+ [EC 1.2.1.104]. Catalysed by pyruvate dehydrogenase E1 component subunit alpha (PDHA, pdhA, K00161); pyruvate dehydrogenase E1 component subunit beta (PDHB, pdhB, K00162); pyruvate dehydrogenase E1 component (aceE, K00163); dihydrolipoyl dehydrogenase (DLD, lpd, K00382); pyruvate dehydrogenase E2 component (dihydrolipoyllysine-residue acetyltransferase) (DLAT, aceF, K00627).
Pyruvate <=> Acetyl-CoA. Reaction R01196: 2 Reduced ferredoxin + Acetyl-CoA + CO2 + 2 H+ <=> 2 Oxidized ferredoxin + Pyruvate + CoA [EC 1.2.7.1, 1.2.7.11]. Catalysed by pyruvate ferredoxin oxidoreductase alpha subunit (porA, K00169); pyruvate ferredoxin oxidoreductase beta subunit (porB, K00170); pyruvate ferredoxin oxidoreductase delta subunit (porD, K00171); pyruvate ferredoxin oxidoreductase gamma subunit (porC, porG, K00172); 2-oxoglutarate/2-oxoacid ferredoxin oxidoreductase subunit alpha (korA, oorA, K00174); 2-oxoglutarate/2-oxoacid ferredoxin oxidoreductase subunit beta (korB, oorB, K00175); 2-oxoisovalerate/pyruvate ferredoxin oxidoreductase gamma subunit (vorG, porG, K00189); pyruvate-ferredoxin/flavodoxin oxidoreductase (por, nifJ, K03737).
Links Pyruvate + 1D-1-Guanidino-3-amino-1,3-dideoxy-scyllo-inositol and L-Alanine + 1D-1-Guanidino-1-deoxy-3-dehydro-scyllo-inositol. Reaction R03502: 1D-1-Guanidino-3-amino-1,3-dideoxy-scyllo-inositol + Pyruvate <=> 1D-1-Guanidino-1-deoxy-3-dehydro-scyllo-inositol + L-Alanine [EC 2.6.1.56]. Enzyme: 1D-1-guanidino-3-amino-1,3-dideoxy-scyllo-inositol transaminase.
Oxaloacetate <=> Phosphoenolpyruvate. Reaction R00431: GTP + Oxaloacetate <=> GDP + Phosphoenolpyruvate + CO2 [EC 4.1.1.32]. Catalysed by phosphoenolpyruvate carboxykinase (GTP) (pckA, PCK, K01596).
Oxaloacetate <=> Phosphoenolpyruvate. Reaction R00726: ITP + Oxaloacetate <=> IDP + Phosphoenolpyruvate + CO2 [EC 4.1.1.32]. Catalysed by phosphoenolpyruvate carboxykinase (GTP) (pckA, PCK, K01596).
(E)-Phenylacetaldoxime <=> S-(Phenylacetothiohydroximoyl)-L-cysteine. Reaction R10670: (E)-Phenylacetaldoxime + L-Cysteine + NADPH + Oxygen + H+ <=> S-(Phenylacetothiohydroximoyl)-L-cysteine + NADP+ + 2 H2O [EC 1.14.14.45, 1.14.-.-]. Catalysed by aromatic aldoxime N-monooxygenase (CYP83B1, K11818).
S-(Phenylacetothiohydroximoyl)-L-cysteine <=> Phenylacetothiohydroximate. Reaction R08654: S-(Phenylacetothiohydroximoyl)-L-cysteine + H2O <=> Phenylacetothiohydroximate + Pyruvate + Ammonia [EC 4.4.1.-]. Catalysed by S-alkyl-thiohydroximate lyase SUR1 (SUR1, RTY, K11819).
Phenylacetothiohydroximate <=> Benzyl-desulfoglucosinolate. Reaction R03213: UDP-glucose + Phenylacetothiohydroximate <=> UDP + Desulfoglucotropeolin [EC 2.4.1.195]. Catalysed by N-hydroxythioamide S-beta-glucosyltransferase (UGT74B1, K11820).
Benzyl-desulfoglucosinolate <=> Glucotropaeolin. Reaction R03214: 3'-Phosphoadenylyl sulfate + Desulfoglucotropeolin <=> Adenosine 3',5'-bisphosphate + Glucotropaeolin [EC 2.8.2.24]. Catalysed by aromatic desulfoglucosinolate sulfotransferase (ST5A, SOT16, K11821).
Links Glucotropaeolin and Phenyl-N-(sulfonatooxy)methanimidothioate. Reaction R13779: Glucotropaeolin + H2O <=> Phenyl-N-(sulfonatooxy)methanimidothioate + D-Glucose. Catalysed by myrosinase (K01237).
Links Phenyl-N-(sulfonatooxy)methanimidothioate and Phenylacetonitrile. Reaction R13795: Phenyl-N-(sulfonatooxy)methanimidothioate <=> Phenylacetonitrile + Sulfate + Sulfur. Catalysed by thiohydroximate-O-sulfate sulfate/sulfur-lyase (nitrile-forming) (NSP, K26380).
L-Phenylalanine <=> N-Hydroxy-L-phenylalanine. Reaction R09579: L-Phenylalanine + Oxygen + [Reduced NADPH---hemoprotein reductase] <=> N-Hydroxy-L-phenylalanine + [Oxidized NADPH---hemoprotein reductase] + H2O [EC 1.14.14.40]. Catalysed by phenylalanine N-monooxygenase (CYP79A2, K12153).
N-Hydroxy-L-phenylalanine <=> N,N-Dihydroxy-L-phenylalanine. Reaction R09580: N-Hydroxy-L-phenylalanine + Oxygen + [Reduced NADPH---hemoprotein reductase] <=> N,N-Dihydroxy-L-phenylalanine + [Oxidized NADPH---hemoprotein reductase] + H2O [EC 1.14.14.40]. Catalysed by phenylalanine N-monooxygenase (CYP79A2, K12153).
N,N-Dihydroxy-L-phenylalanine <=> (E)-Phenylacetaldoxime. Reaction R09581: N,N-Dihydroxy-L-phenylalanine <=> (E)-Phenylacetaldoxime + CO2 + H2O [EC 1.14.14.40]. Catalysed by phenylalanine N-monooxygenase (CYP79A2, K12153).
4-Coumarate <=> 4-Hydroxystyrene. Reaction R02952: 4-Coumarate <=> 4-Hydroxystyrene + CO2 [EC 4.1.1.102]. Catalysed by flavin prenyltransferase (ubiX, bsdB, K03186).
Reaction R07826: 4-Coumarate <=> Caffeate [EC 1.14.13.-].
Caffeate <=> Caffeoyl-CoA. Reaction R01943: ATP + Caffeate + CoA <=> AMP + Diphosphate + Caffeoyl-CoA [EC 6.2.1.12]. Catalysed by 4-coumarate--CoA ligase (K01904).
Caffeate <=> Ferulate. Reaction R03366: S-Adenosyl-L-methionine + Caffeate <=> S-Adenosyl-L-homocysteine + Ferulate [EC 2.1.1.68]. Catalysed by caffeic acid 3-O-methyltransferase / acetylserotonin O-methyltransferase / flavone 3'-O-methyltransferase (COMT, K13066).
Ferulate <=> Feruloyl-CoA. Reaction R02194: ATP + Ferulate + CoA <=> AMP + Diphosphate + Feruloyl-CoA [EC 6.2.1.12]. Catalysed by 4-coumarate--CoA ligase (K01904).
Feruloyl-CoA <=> 4-Hydroxy-3-methoxyphenyl-beta-hydroxypropanoyl-CoA. Reaction R05772: Feruloyl-CoA + H2O <=> 4-Hydroxy-3-methoxyphenyl-beta-hydroxypropanoyl-CoA [EC 4.1.2.61]. Catalysed by feruloyl-CoA hydratase/lyase (ferB, K18383).
4-Hydroxy-3-methoxyphenyl-beta-hydroxypropanoyl-CoA <=> 4-Hydroxy-3-methoxy-benzaldehyde. Reaction R05773: 4-Hydroxy-3-methoxyphenyl-beta-hydroxypropanoyl-CoA <=> 4-Hydroxy-3-methoxy-benzaldehyde + Acetyl-CoA [EC 4.1.2.61]. Catalysed by feruloyl-CoA hydratase/lyase (ferB, K18383).
4-Hydroxy-3-methoxy-benzaldehyde <=> Vanillylamine. Reaction R12622: 4-Hydroxy-3-methoxy-benzaldehyde + L-Alanine <=> Vanillylamine + Pyruvate [EC 2.6.1.119]. Catalysed by vanillin aminotransferase (VAMT, K24276).
(6E)-8-Methylnon-6-enoyl-CoA + Vanillylamine <=> Capsaicin. Reaction R12626: (6E)-8-Methylnon-6-enoyl-CoA + Vanillylamine <=> Capsaicin + CoA [EC 2.3.2.35]. Catalysed by capsaicin synthase (CS, K24277).
